1-deoxy-D-xylulose-5-phosphate synthase (gene DXS, UniProt A6L175, HMDBP13108); also called 1-deoxyxylulose-5-phosphate synthase, DXP synthase, DXPS

Organism: Phocaeicola vulgatus ATCC 8482
EC: 2.2.1.7
Specific function: Catalyzes the acyloin condensation reaction between C atoms 2 and 3 of pyruvate and glyceraldehyde 3-phosphate to yield 1-deoxy-D-xylulose-5-phosphate (DXP).
Domains: Transket_pyr (PF02779), Transketolase_C (PF02780), DXP_synthase_N (PF13292)

Pathways:
1-deoxy-D-xylulose 5-phosphate biosynthesis; Biosynthesis of secondary metabolites (map01110); Terpenoid backbone biosynthesis (map00900); Thiamine metabolism (map00730)

Gene Ontology:
Biological process: terpenoid biosynthetic process; thiamine biosynthetic process; 1-deoxy-D-xylulose 5-phosphate biosynthetic process
Molecular function: 1-deoxy-D-xylulose-5-phosphate synthase activity; thiamine pyrophosphate binding; magnesium ion binding

References:
PMID 17579514